# Piperideine <=> Piperidine
KEGG reaction R09052

Equation
Piperideine <=> Piperidine

Compounds
  Piperidine (C01746, C5H11N)
  Piperideine (C06181, C5H9N)

Substrate-product pairs
  Piperidine / Piperideine (RC02411)

Pathways
  Tropane, piperidine and pyridine alkaloid biosynthesis (map00960)
